Organism: Homo sapiens
Source: OmniPath curated transcription factor targets

Targets, with the resources that list them (2):
- NFKB1 (nuclear factor kappa B subunit 1): TRRUST; PMID 19183244
- MYC (MYC proto-oncogene, bHLH transcription factor): TRRUST; PMID 22545246

Transcription factor: SRSF1 (serine and arginine rich splicing factor 1)
